Nedd9 (MGI:MGI:97302)
GO-CAM causal activity model. Organism: Mus musculus.

Annotated activities:
- Nedd9 acts causally upstream of or within activation of GTPase activity [PMID 25621495]
Other statements:
- Nedd9 (located in nucleus (part of 2-cell stage embryo)) [PMID 19376971]
- Nedd9 (located in spindle pole (part of 2-cell stage embryo)) [PMID 19376971]